Source: MetaCyc pathway diagram

Processes:
1. UDP-N-acetyl-α-D-glucosamine + di-trans,octa-cis-undecaprenyl phosphate => UMP + lipid I
   catalysed by: Rfe (needs or is activated by CHAPS, Mg2+) (inhibited by a tunicamycin); TarO (inhibited by a tunicamycin); TagO [plasma membrane] (inhibited by a tunicamycin [plasma membrane]); WecA
2. lipid I => N-acetyl-α-D-galactosaminyldiphospho-ditrans,octacis-undecaprenol
   catalysed by: Gnu
3. N-acetyl-α-D-galactosaminyldiphospho-ditrans,octacis-undecaprenol + UDP-N-acetyl-α-D-galactosamine => H+ + UDP + N-acetyl-α-D-galactosaminyl-(1→3)-N-acetyl-α-D-galactosaminyldiphospho-ditrans,octacis-undecaprenol
   catalysed by: WbnH
4. N-acetyl-α-D-galactosaminyl-(1→3)-N-acetyl-α-D-galactosaminyldiphospho-ditrans,octacis-undecaprenol + UDP-α-D-galactose => β-D-galactosyl-(1→3)-N-acetyl-α-D-galactosaminyl-(1→3)-N-acetyl-α-D-galactosaminyldiphospho-ditrans,octacis-undecaprenol + UDP + H+
   catalysed by: WbnJ
5. β-D-galactosyl-(1→3)-N-acetyl-α-D-galactosaminyl-(1→3)-N-acetyl-α-D-galactosaminyldiphospho-ditrans,octacis-undecaprenol + GDP-β-L-fucose => H+ + α-L-fucosyl-(1→2)-β-D-galactosyl-(1→3)-N-acetyl-α-D-galactosaminyl-(1→3)-N-acetyl-α-D-galactosaminyldiphospho-ditrans,octacis-undecaprenol + GDP
   catalysed by: WbiQ [plasma membrane]; WbnK
6. UDP-α-D-galactose + α-L-fucosyl-(1→2)-β-D-galactosyl-(1→3)-N-acetyl-α-D-galactosaminyl-(1→3)-N-acetyl-α-D-galactosaminyldiphospho-ditrans,octacis-undecaprenol => H+ + α-D-galactosyl-(1→3)-[α-L-fucosyl-(1→2)]-β-D-galactosyl-(1→3)-N-acetyl-α-D-galactosaminyl-(1→3)-N-acetyl-α-D-galactosaminyldiphospho-ditrans,octacis-undecaprenol + UDP
   catalysed by: WbnI

Pathway name: Escherichia coli serotype O:86 O antigen biosynthesis

Identifier: PWY-7290
